Plcd1 (MGI:MGI:97614)
GO-CAM causal activity model. Organism: Mus musculus.

Annotated activities:
- Plcd1 has C-type glycerophospholipase activity [direct assay: PMID 23892088]
- Plcd1 acts causally upstream of or within regulation of cell population proliferation (occurs in extraembryonic component) [genetic interaction: PMID 16314520]
- Plcd1 acts causally upstream of or within angiogenesis [genetic interaction: PMID 16314520]
- Plcd1 acts causally upstream of or within labyrinthine layer blood vessel development (results in development of extraembryonic component) [genetic interaction: PMID 16314520]
- Plcd1 has not phosphatidylserine binding [direct assay: PMID 23892088]
- Plcd1 has phosphatidic acid binding [direct assay: PMID 23892088]
- Plcd1 has phosphatidylinositol phosphate binding [direct assay: PMID 23892088]
- Plcd1 has phosphatidylserine binding [direct assay: PMID 23892088]
- Plcd1 has protein binding; input Rabl2; occurs in testis [physical interaction: PMID 23055941]
Other statements:
- Plcd1 (located in cytoplasm (part of hepatocyte)) [direct assay: PMID 23892088]
- Plcd1 (located in cytoplasm (part of parietal cell)) [direct assay: PMID 23892088]
- Plcd1 (located in cytoplasm (part of peptic cell)) [direct assay: PMID 23892088]
- Plcd1 (located in cytoplasm) [sequence orthology: PMID 15702972]
- Plcd1 (located in cytosol) [direct assay: PMID 15899900]